Proposed scheme for mechanical stretch-induced VSMC hypertrophy through leptin synthesis, RhoA/ROCK pathway, ROS formation, and GATA-4 nuclear translocation
Mechanical stretch-induced vascular hypertrophy occurs through modulation of leptin synthesis-mediated ROS formation and GATA-4 nuclear translocation. Crystal M. Ghantous, et al. Front Pharmacol. 2015;6:240. PMC4615939, FIGURE 11

Proposed scheme for mechanical stretch-induced VSMC hypertrophy through leptin synthesis, RhoA/ROCK pathway, ROS formation, and GATA-4 nuclear translocation. Please see Discussion for description.

Text mining of the figure suggests these Homo sapiens genes: RHOA, RHO, GATA4
